Curated chemical-gene interactions, Comparative Toxicogenomics Database
Organism: Danio rerio

The compound results in decreased expression of mRNA:
- acte1, bco1, bco1l, bco2l, desma, dio3b, ela2l, fabp6, mybpc2b, pck1, tppp3 (PMID 34748799)
- ankrd9, arrdc3b, fosab, foxq1b, sik1, tcima, zc2hc1a (PMID 29458080)

The compound results in increased expression of mRNA:
- bcl2l13, col4a1, fbxl22, fyco1b, ikzf1, myo10, ppp1r3b, prf1.5, rims2b, tbc1d2 (PMID 29458080)
- bag3, btg2, egr1, ier2a, igfbp1a, tnnt2c, xirp1 (PMID 34748799)

Interactions in context:
- CFAP74 SNP affects the susceptibility to the compound (PMID 29968567)
- ERF SNP affects the susceptibility to the compound (PMID 29968567)
- SOX7 promoter SNP affects the susceptibility to the compound (PMID 29968567)

Effects on cell and tissue processes:
- the compound results in decreased notochord morphogenesis, in Notochord (PMID 24136191)

Compound: abamectin (MeSH C048324)
